Rubisco shunt

Organisms with evidence: Arabidopsis lyrata, Arabidopsis thaliana col, Arabidopsis thaliana ler, Brassica napus, Ricinus communis, Zea mays
Source: MetaCyc

Steps:
1. β-D-fructofuranose 6-phosphate + D-glyceraldehyde 3-phosphate <=> D-erythrose 4-phosphate + D-xylulose 5-phosphate (EC 2.2.1.1; 2TRANSKETO-RXN)
   enzyme: D-fructose 6-phosphate:D-glyceraldehyde-3-phosphate glycolaldehydetransferase, gene not recorded (protein transketolase)
   enzyme: transketolase [Escherichia coli], encoded by tktA (b2935); cofactors: thiamine diphosphate, Mn2+; inhibited by superoxide (irreversible); located in cytosol
   enzyme: transketolase [Mycoplasma pneumoniae], encoded by tktA (MPN_082); cofactors: thiamine diphosphate
   enzyme: transketolase [Escherichia coli], encoded by tktB (b2465); located in cytosol
   enzyme: D-fructose 6-phosphate:D-glyceraldehyde-3-phosphate glycolaldehydetransferase [Synechocystis sp. PCC 6803], encoded by tktA
2. β-D-fructofuranose 6-phosphate + D-erythrose 4-phosphate <=> D-sedoheptulose 7-phosphate + D-glyceraldehyde 3-phosphate (EC 2.2.1.2; TRANSALDOL-RXN)
   enzyme: transaldolase [Escherichia coli], encoded by talB (b0008); inhibited by L-glyceraldehyde (competitive), aldehydo-D-arabinose 5-phosphate (competitive), tris, phosphate (competitive); located in cytosol
3. D-sedoheptulose 7-phosphate + D-glyceraldehyde 3-phosphate <=> D-ribose 5-phosphate + D-xylulose 5-phosphate (EC 2.2.1.1; 1TRANSKETO-RXN)
   enzyme: sedoheptulose-7-phosphate:D-glyceraldehyde-3-phosphate glycoaldehyde transferase, gene not recorded (protein transketolase)
   enzyme: transketolase [Escherichia coli], encoded by tktB (b2465); located in cytosol
   enzyme: transketolase [Escherichia coli], encoded by tktA (b2935); cofactors: thiamine diphosphate, Mn2+, Mg2+; inhibited by aldehydo-D-arabinose 5-phosphate (competitive), 2'-methoxythiamine pyrophosphate; located in cytosol
   enzyme: sedoheptulose-7-phosphate:D-glyceraldehyde-3-phosphate glycoaldehyde transferase [Synechocystis sp. PCC 6803], encoded by tktA
4. D-ribose 5-phosphate <=> D-ribulose 5-phosphate (EC 5.3.1.6; RIB5PISOM-RXN)
   enzyme: ribose-5-phosphate isomerase A [Escherichia coli], encoded by rpiA (b2914); inhibited by aldehydo-D-arabinose 5-phosphate, AMP; located in cytosol
   enzyme: ribose 5-phosphate isomerase, gene not recorded
   enzyme: ribose-5-phosphate isomerase [Escherichia coli], encoded by rpiB (b4090); inhibited by iodoacetate; located in cytosol
   enzyme: ribose 5-phosphate isomerase [Synechocystis sp. PCC 6803], encoded by rpiA
5. D-xylulose 5-phosphate <=> D-ribulose 5-phosphate (EC 5.1.3.1; RIBULP3EPIM-RXN)
   enzyme: ribulose-phosphate 3-epimerase [Mycoplasma pneumoniae], encoded by rpe (MPN_251)
   enzyme: ribulose phosphate 3-epimerase, gene not recorded
   enzyme: pentose-5-phosphate 3-epimerase, gene not recorded
   enzyme: ribulose-phosphate 3-epimerase [Escherichia coli], encoded by rpe (b3386); cofactors: Fe2+; located in cytosol
   enzyme: pentose-5-phosphate 3-epimerase [Synechocystis sp. PCC 6803], encoded by rpe
   enzyme: pentose-5-phosphate 3-epimerase [Escherichia coli], encoded by rpe
   follows step 3
6. D-ribulose 5-phosphate + ATP <=> H+ + D-ribulose-1,5-bisphosphate + ADP (EC 2.7.1.19; PHOSPHORIBULOKINASE-RXN)
   enzyme: phosphoribulokinase, gene not recorded
   enzyme: phosphoribulokinase [Arabidopsis thaliana], encoded by PRK (At1g32060)
   enzyme: phosphoribulokinase [Synechocystis sp. PCC 6803], encoded by prk
   follows step 4
7. D-ribulose-1,5-bisphosphate + CO2 + H2O => 2 3-phospho-D-glycerate + 2 H+ (EC 4.1.1.39; RIBULOSE-BISPHOSPHATE-CARBOXYLASE-RXN)
   enzyme: ribulose bisphosphate carboxylase [Arabidopsis thaliana], encoded by RBCS-3B (At5g38410) + RBCL (AtCg00490), RBCL (AtCg00490) + RBCS-1A (At1g67090), RBCS-2B (At5g38420) + RBCL (AtCg00490), RBCS-1B (At5g38430) + RBCL (AtCg00490)
   enzyme: ribulose bisphosphate carboxylase [Synechocystis sp. PCC 6803], encoded by cbbS (slr0012) + cbbL (slr0009); activated by Mg2+ (allosteric)
   enzyme: ribulose bisphosphate carboxylase [Rhodospirillum rubrum], encoded by cbbM (P04718); cofactors: Mg2+
   enzyme: ribulose bisphosphate carboxylase [Thermococcus kodakarensis], encoded by rbcL (TK2290)
8. 3-phospho-D-glycerate <=> 2-phospho-D-glycerate (EC 5.4.2.12; 3PGAREARR-RXN)
   enzyme: 2,3-bisphosphoglycerate-independent phosphoglycerate mutase [Escherichia coli], encoded by gpmM (b3612); cofactors: Mn2+; located in cytosol
   enzyme: 2,3-bisphosphoglycerate-independent phosphoglycerate mutase [Mycoplasma pneumoniae], encoded by pgmI (MPN_628)
   enzyme: phosphoglycerate mutase [Methanothermobacter thermautotrophicus], encoded by apgM1 (MTH_1591), apgM2 (MTH_418)
   enzyme: 2,3-bisphosphoglycerate-independent phosphoglycerate mutase [Methanocaldococcus jannaschii], encoded by apgM1 (MJ1612); activated by Mg2+ (allosteric)
   enzyme: 2,3-bisphosphoglycerate-dependent phosphoglycerate mutase [Zea mays], encoded by PGAM-i (P30792); located in cytosol
   enzyme: phosphoglycerate mutase [Synechococcus elongatus], encoded by pgam1 (Q31R02)
   enzyme: 2,3-bisphosphoglycerate-independent phosphoglycerate mutase [Pyrococcus furiosus], encoded by pgm
9. 2-phospho-D-glycerate <=> phosphoenolpyruvate + H2O (EC 4.2.1.11; 2PGADEHYDRAT-RXN)
   enzyme: phosphoglycerate enolase [Homo sapiens], encoded by ENO2 (P09104), ENO3 (P13929), ENO1 (P06733); located in cytosol
   enzyme: enolase [Pyrococcus furiosus], encoded by eno (PF0215); cofactors: Mn2+, Mg2+; inhibited by citrate (competitive), D-threo-isocitrate
   enzyme: enolase [Saccharomyces cerevisiae], encoded by ENO2 (YHR174W)
   enzyme: enolase, gene not recorded (protein cytosolic enolase); activated by Mg2+; inhibited by diphosphate (competitive), Ni2+ (competitive), 2-phosphoglycolate (competitive), fluoride, Ca2+ (noncompetitive)
   enzyme: enolase, gene not recorded (protein Eno); cofactors: Mg2+; inhibited by phosphate (competitive), fluoride (competitive)
   enzyme: enolase [Hevea brasiliensis], encoded by ENO1 (Q9LEJ0)
   enzyme: enolase [Synechococcus elongatus], encoded by eno (Synpcc7942_0639)
   enzyme: enolase, gene not recorded
   enzyme: phosphopyruvate hydratase [Methanothermobacter thermautotrophicus], encoded by eno (MTH_43)
   enzyme: enolase [Escherichia coli], encoded by eno (b2779); cofactors: Mg2+; inhibited by fluoride; located in cytosol, extracellular space, cytoskeleton
   enzyme: enolase [Streptococcus mutans], encoded by eno (SMU_1247); activated by Mg2+ (allosteric); inhibited by fluoride (competitive), fluoride (noncompetitive), acidulated phosphate fluoride (competitive)
   enzyme: enolase [Mycoplasma pneumoniae], encoded by eno (MPN_606)
   enzyme: enolase [Lactobacillus plantarum], encoded by eno (Q5NJY7)
   enzyme: enolase [Arabidopsis thaliana], encoded by LOC2 (At2g36530); located in cytoplasm
   enzyme: enolase, gene not recorded (protein plastidic enolase); activated by Mg2+; inhibited by Ca2+ (competitive), 2-phosphoglycolate (competitive), diphosphate (competitive), fluoride, Ni2+ (competitive)
   enzyme: enolase [Thermotoga maritima], encoded by eno; located in cytosol
   enzyme: enolase [Methylobacterium extorquens], encoded by eno
   follows step 7
10. H+ + phosphoenolpyruvate + ADP => pyruvate + ATP (EC 2.7.1.40; PEPDEPHOS-RXN)
   enzyme: pyruvate kinase, gene not recorded (protein pyruvate kinase α subunit + pyruvate kinase β subunit); cofactors: K+, Mg2+; activated by D-gluconate 6-phosphate (allosteric); inhibited by oxalate, 2-oxoglutarate, citrate
   enzyme: pyruvate kinase, gene not recorded (protein pyruvate kinase subunit); activated by Co2+ (allosteric), Mn2+ (allosteric), Mg2+ (allosteric), phosphoenolpyruvate (allosteric)
   enzyme: pyruvate kinase, gene not recorded (protein pyruvate kinase subunit); cofactors: K+, Mg2+; inhibited by β-D-fructose 1,6-bisphosphate, L-glutamate (allosteric), ATP (allosteric)
   enzyme: pyruvate kinase [Escherichia coli], encoded by pykF (b1676); cofactors: K+, Mg2+; activated by Ca2+, β-D-fructose 1,6-bisphosphate (allosteric), PTSH-MONOMER (allosteric); inhibited by ATP, Ca2+, GTP, succinyl-CoA; located in cytosol
   enzyme: pyruvate kinase [Synechococcus elongatus], encoded by pyk (Q31S39)
   enzyme: pyruvate kinase, gene not recorded (protein pyruvate kinase subunit); activated by Mg2+ (allosteric), Mn2+ (allosteric), β-D-fructose 1,6-bisphosphate (allosteric), ammonium (allosteric), K+ (allosteric); inhibited by phosphate (allosteric)
   enzyme: pyruvate kinase [Lactococcus lactis], encoded by pyk (LL1332); cofactors: Mg2+; activated by β-D-fructose 1,6-bisphosphate (allosteric)
   enzyme: pyruvate kinase [Homo sapiens], encoded by PKLR (P30613)
   enzyme: pyruvate kinase, gene not recorded; cofactors: K+, Mg2+; activated by L-aspartate (allosteric); inhibited by L-glutamate (allosteric), rutin, oxalate, quercetin
   enzyme: pyruvate kinase [Escherichia coli], encoded by pykA (b1854); cofactors: K+, Mg2+; activated by D-ribose 5-phosphate, AMP (allosteric), D-glucose 6-phosphate; inhibited by phosphate (noncompetitive); located in cytosol
   enzyme: pyruvate kinase [Thermotoga maritima], encoded by pyk (TM_0208)
   enzyme: pyruvate kinase, gene not recorded (protein pyruvate kinase subunit); cofactors: K+, Mg2+; activated by L-aspartate, CMP (allosteric), GMP, AMP, phosphate, L-tryptophan, GDP, 3-phospho-D-glycerate, UDP (allosteric); inhibited by oxalate (competitive), ATP (competitive), fumarate, ATP (noncompetitive), oxalate (noncompetitive), Ni2+, Ca2+, citrate
   enzyme: pyruvate kinase [Homo sapiens], encoded by PKM2 (P14618); located in cytosol
   enzyme: pyruvate kinase, gene not recorded
   enzyme: pyruvate kinase, gene not recorded; cofactors: Mn2+, Mg2+; activated by glucose-1,6-bisphosphate, β-D-fructose 1,6-bisphosphate, cyclic-AMP; inhibited by ADP, ATP, L-alanine (allosteric), Ca2+
   enzyme: pyruvate kinase [Thermoproteus tenax], encoded by pyk
   enzyme: pyruvate kinase [Pyrococcus furiosus], encoded by PF1188
   enzyme: pyruvate kinase [Streptococcus sanguinis], encoded by pykF
   follows step 7

Genes (35): tktA, tktB, talB, rpiA, rpiB, rpe, PRK, prk, RBCS-3B, RBCL, cbbS, cbbL, RBCS-1A, RBCS-2B, RBCS-1B, cbbM, rbcL, gpmM, pgmI, apgM1, PGAM-i, apgM2, pgam1, pgm, ENO2, eno, ENO1, ENO3, LOC2, pykF, pyk, PKLR, pykA, PKM2, PF1188

Identifier: PWY-5723
Pathway class: Generation of Precursor Metabolites and Energy
Linked pathways: pyruvate -> pyruvate decarboxylation to acetyl CoA I
Expected taxonomic range: Spermatophyta
Key reactions: ribulose bisphosphate carboxylase
References: PMID 17557808, 15347783, 15592419

Summary:
Oil is a major carbon reserve in most plant seeds. Conversion of carbohydrates to oil generally starts by glycolysis (either mitochondrial or cytosolic). Pyruvate, the end product of glycolysis, is further decarboxylated to acetyl-CoA, the precursor for fatty acid and oil biosynthesis. In the process, one-third of carbon is lost as CO2. An elegant experiment illustrated the existence of a Rubisco shunt [PMID 15592419]. Comparing to glycolysis, the Rubisco shunt results in an increase of carbon conversion efficiency, yielding 20% more acetyl-CoA with 40% less carbon loss. In oilseed rape, the Rubisco shunt is responsible for the production of 37% -75% of phosphoglycerate in the developing embryo.

There are three stages in the Rubisco shunt.

Stage I is composed of the non-oxidative pentose phosphate pathway (in reverse direction of what is shown in pentose phosphate pathway (non-oxidative branch)), where a series of re-arrangements of the carbon skeleton convert the six-carbon sugar β-D-fructofuranose 6-phosphate to the five-carbon sugar D-ribulose 5-phosphate, which is further converted to D-ribulose-1,5-bisphosphate. The net change is:

5 β-D-fructofuranose 6-phosphate = 6 D-ribulose-1,5-bisphosphate

Stage II is catalyzed by the carboxylase activity of Rubisco, which fixes one molecule of CO2 with one molecule of D-ribulose-1,5-bisphosphate, yielding two molecules three-carbon 3-phospho-D-glycerate. The net change is:

6 D-ribulose-1,5-bisphosphate + 6 CO2 = 12 3-phospho-D-glycerate

In stage III 3-phospho-D-glycerate is converted to pyruvate via the later steps of glycolysis. Pyruvate is further metabolized to acetyl-CoA which fuels fatty acid biosynthesis ( fatty acid biosynthesis initiation I) and seed oil ( diacylglycerol and triacylglycerol biosynthesis) accumulation. The net change is:

12 3-phospho-D-glycerate = 12 acetyl-CoA + 12 CO2

Overall, the net carbon stoichiometry via the Rubisco shunt is:

5 β-D-fructofuranose 6-phosphate = 12 acetyl-CoA + 6 CO2

Comparing to glycolysis (5 β-D-fructofuranose 6-phosphate = 10 acetyl-CoA + 10 CO2), the Rubisco shunt allows the conversion of carbohydrate into 20% more acetyl-CoA than glycolysis, and has 40% less carbon loss as CO2.

Note that there is no active Calvin-Benson-Bassham cycle following the Rubisco step in developing seeds. This allows the continuation of Rubisco shunt to stage III.

The whole pathway is located in the plastid.
